cyclopropane mycolic acid synthase CmaA1
KEGG ortholog K26597
Symbol: cmaA1

## Genes in model organisms
  Mycobacterium tuberculosis H37Rv: cmaA1
